Pathway figure: Hypothesized mechanisms of cancer recurrence or death induced by JAG1‐Notch pathway activation following increased JAG1 expression regulated by various factors
Paper: High expression of the Notch ligand Jagged‐1 is associated with poor prognosis after surgery for colorectal cancer. Masakazu Sugiyama, et al. Cancer Sci. 2016 Nov;107(11):1705-1716. PMC5132269, Figure 6
Automatic matches of the figure's words to Homo sapiens gene names (unchecked): NOTCH3, WNT4, MAP2K2, NOTCH1, NOTCH2, WNT3, WNT1, MAP2K1, WNT16, TP53, WNT5A, WNT10B, JAG1, WNT2B, WNT10A, WNT5B, WNT9A, WNT2, WNT7B, WNT8A, WNT6, NOTCH4, NRAS, WNT3A, HRAS, WNT11, WNT9B, WNT8B, WNT7A, KRAS
